Organism: Pseudoalteromonas atlantica (strain T6c / ATCC BAA-1087)

Member: Thymidylate synthase, gene thyA (Patl_3837), UniProt Q15P51, EC 2.1.1.45
  dUMP + (6R)-5,10-methylene-5,6,7,8-tetrahydrofolate = 7,8-dihydrofolate + dTMP [RHEA:12104]
  Location: Cytoplasm
  Function: Catalyzes the reductive methylation of 2'-deoxyuridine-5'-monophosphate (dUMP) to 2'-deoxythymidine-5'-monophosphate (dTMP) while utilizing 5,10-methylenetetrahydrofolate (mTHF) as the methyl donor and reductant in the reaction, yielding dihydrofolate (DHF) as a by-product. This enzymatic reaction provides an intracellular de novo source of dTMP, an essential precursor for DNA biosynthesis.
  Evidence for the pathway: by sequence model

Pathway: dTTP biosynthesis (pyrimidine metabolism) in Pseudoalteromonas atlantica (strain T6c / ATCC BAA-1087).
